Organism: Homo sapiens

Regulation collected from pathway and interaction resources:
Binding partners, no direction known: ATXN1 [HPRD, SPIKE; PMID 16713569]

Intercellular roles and location: extracellular, intracellular, receptor, transmembrane, transmembrane predicted

Target: CLEC4F
Identifier: Q8N1N0
Protein name: C-type lectin domain family 4 member F